References for The Channel-forming Colicin (Colicin) Family (TC 1.C.1)
============================================================

Arnold, T., K. Zeth, and D. Linke. (2009). Structure and function of colicin S4, a colicin with a duplicated receptor-binding domain. J. Biol. Chem. 284: 6403-6413.
Baboolal, T.G., M.J. Conroy, K. Gill, H. Ridley, V. Visudtiphole, P.A. Bullough, and J.H. Lakey. (2008). Colicin N binds to the periphery of its receptor and translocator, outer membrane protein f. Structure 16: 371-379.
Barreteau, H., M. Tiouajni, M. Graille, N. Josseaume, A. Bouhss, D. Patin, D. Blanot, M. Fourgeaud, J.L. Mainardi, M. Arthur, H. van Tilbeurgh, D. Mengin-Lecreulx, and T. Touzé. (2012). Functional and structural characterization of PaeM, a colicin M-like bacteriocin produced by Pseudomonas aeruginosa. J. Biol. Chem. 287: 37395-37405.
Bermejo, I.L., C. Arnulphi, A. Ibáñez de Opakua, M. Alonso-Mariño, F.M. Goñi, and A.R. Viguera. (2013). Membrane partitioning of the pore-forming domain of colicin A. Role of the hydrophobic helical hairpin. Biophys. J. 105: 1432-1443.
Bosák, J., P. Laiblová, J. Smarda, D. Dedicová, and D. Smajs. (2012). Novel colicin F(Y) of Yersinia frederiksenii inhibits pathogenic Yersinia strains via YiuR-mediated reception, tonB import, and cell membrane pore formation. J. Bacteriol. 194: 1950-1959.
Braun, V., H. Pilsl, and P. Gross. (1994). Colicins: Structures, modes of action, transfer through membranes and evolution. Arch. Microbiol. 161: 199-206.
Cramer, W.A., F.S. Cohen, A.R. Merrill, and H.Y. Song. (1990). Structure and dynamics of the colicin E1 channel. Mol. Microbiol. 4: 519-526.
Cramer, W.A., J.B. Heymann, S.L. Schendel, B.N. Deriy, F.S. Cohen, P.A. Elkins, and C.V. Stauffacher. (1995). Structure-function of the channel-forming colicins. Annu. Rev. Biophys. Biomol. Struct. 24: 611-641.
Cramer, W.A., O. Sharma, and S.D. Zakharov. (2018). On mechanisms of colicin import: the outer membrane quandary. Biochem. J. 475: 3903-3915.
Duché, D. (2007). Colicin E2 is still in contact with its receptor and import machinery when its nuclease domain enters the cytoplasm. J. Bacteriol. 189: 4217-4222.
Elfarash, A., J. Dingemans, L. Ye, A.A. Hassan, M. Craggs, C. Reimmann, M.S. Thomas, and P. Cornelis. (2014). Pore-forming pyocin S5 utilizes the FptA ferripyochelin receptor to kill Pseudomonas aeruginosa. Microbiology 160: 261-269.
Elfarash, A., Q. Wei, and P. Cornelis. (2012). The soluble pyocins S2 and S4 from Pseudomonas aeruginosa bind to the same FpvAI receptor. Microbiologyopen 1: 268-275.
Ghequire, M.G., L. Kemland, E. Anoz-Carbonell, S.K. Buchanan, and R. De Mot. (2017). A Natural Chimeric Bacteriocin with Novel Pore-Forming Activity Parasitizes the Ferrichrome Transporter. mBio 8:.
Ghequire, M.G.K. and B. Öztürk. (2018). A colicin M-type bacteriocin from targeting the HxuC heme receptor requires a novel immunity partner. Appl. Environ. Microbiol. [Epub: Ahead of Print]
Gouaux, E. (1997). The long and short of colicin action: the molecular basis for the biological activity of channel-forming colicins. Structure 5: 313-317.
Gupta, L.K., J. Molla, and A.A. Prabhu. (2023). Story of Pore-Forming Proteins from Deadly Disease-Causing Agents to Modern Applications with Evolutionary Significance. Mol Biotechnol. [Epub: Ahead of Print]
Hilsenbeck, J.L., H. Park, G. Chen, B. Youn, K. Postle, and C. Kang. (2004). Crystal structure of the cytotoxic bacterial protein colicin B at 2.5 Å resolution. Mol. Microbiol. 51: 711-720.
Ho, D., M.R. Lugo, A.L. Lomize, I.D. Pogozheva, S.P. Singh, A.L. Schwan, and A.R. Merrill. (2011). Membrane topology of the colicin E1 channel using genetically encoded fluorescence. Biochemistry 50: 4830-4842.
Jakes, K.S., P.K. Kienker, and A. Finkelstein. (1999). Channel-forming colicins: translocation (and other deviant behaviour) associated with colicin Ia channel gating. Quart. Rev. Biophys. 32: 189-205.
Kienker, P.K., K.S. Jakes, and A. Finkelstein. (2008). Identification of channel-lining amino acid residues in the hydrophobic segment of colicin Ia. J Gen Physiol 132: 693-707.
Lazdunski, C.J., E. Bouveret, A. Rigal, L. Journet, R. Lloubès, and H. Bènèdetti. (1998). Colicin import into Escherichia coli cells. J. Bacteriol. 180: 4993-5002.
Ling, H., N. Saeidi, B.H. Rasouliha, and M.W. Chang. (2010). A predicted S-type pyocin shows a bactericidal activity against clinical Pseudomonas aeruginosa isolates through membrane damage. FEBS Lett. 584: 3354-3358.
Lugo, M.R., D. Ho, and A.R. Merrill. (2016). Resolving the 3D spatial orientation of helix I in the closed state of the colicin E1 channel domain by FRET. Insights into the integration mechanism. Arch Biochem Biophys 608: 52-73.
Malenbaum, S.E., A.R. Merrill, and E. London. (1998). Membrane-inserted colicin E1 channel domain: a topological survey by fluorescence quenching suggests that model membrane thickness affects membrane penetration. J. Nat. Toxins. 7: 269-290.
Mosbahi, K., C. Lemaitre, A.H. Keeble, H. Mobasheri, B. Morel, R. James, G.R. Moore, E.J.A. Lea, and C. Kleanthous. (2002). The cytotoxic domain of colicin E9 is a channel-forming endonuclease. Nature Struct. Biol. 9: 476-484.
Musse, A.A. and A.R. Merrill. (2003). The molecular basis for the pH-activation mechanism in the channel-forming bacterial colicin E1. J. Biol. Chem. 278: 24491-24499.
Nardi, A., Y. Corda, D. Baty, and D. Duché. (2001). Colicin A immunity protein interacts with the hydrophobic helical hairpin of the colicin A channel domain in the Escherichia coli inner membrane. J. Bacteriol. 183: 6721-6725.
Ortega, A., S. Lambotte, and B. Bechinger. (2001). Calorimetric investigations of the structural stability and interactions of colicin B domains in aqueous solution and in the presence of phospholipid bilayers. J. Biol. Chem. 276: 13563-13572.
Parret, A. and R. De Mot. (2000). Novel bacteriocins with predicted tRNase and pore-forming activities in Pseudomonas aeruginosa PAO1. Mol. Microbiol. 35: 472-473.
Pilsl, H. and V. Braun. (1995). Novel colicin 10: assignment of four domains to TonB- and TolC-dependent uptake via the Tsx receptor and to pore formation. Mol. Microbiol. 16: 57-67.
Pilsl, H. and V. Braun. (1995). Strong function-related homology between the pore-forming colicins K and 5. J. Bacteriol. 177: 6973-6977.
Pulagam, L.P. and H.J. Steinhoff. (2013). Acidic pH-induced membrane insertion of colicin A into E. coli natural lipids probed by site-directed spin labeling. J. Mol. Biol. 425: 1782-1794.
Pulsifer, I.P., S. Kluge, and O. Rowland. (2012). Arabidopsis long-chain acyl-CoA synthetase 1 (LACS1), LACS2, and LACS3 facilitate fatty acid uptake in yeast. Plant Physiol. Biochem 51: 31-39.
Rasouliha, B.H., H. Ling, C.L. Ho, and M.W. Chang. (2013). A predicted immunity protein confers resistance to pyocin S5 in a sensitive strain of Pseudomonas aeruginosa. Chembiochem 14: 2444-2446.
Rendueles, O., C. Beloin, P. Latour-Lambert, and J.M. Ghigo. (2014). A new biofilm-associated colicin with increased efficiency against biofilm bacteria. ISME J 8: 1275-1288.
Shin, Y.K., C. Levinthal, F. Levinthal, and W.L. Hubbell. (1993). Colicin E1 binding to membranes: time-resolved studies of spin-labeled mutants. Science 259: 960-963.
Slatin SL., Duche D. and Baty D. (2010). Determinants of the proton selectivity of the colicin A channel. Biochemistry. 49(23):4786-93.
Slatin, S.L., A. Finkelstein, and P.K. Kienker. (2008). Anomalous proton selectivity in a large channel: colicin A. Biochem. 47: 1778-1788.
Slatin, S.L., A. Nardi, K.S. Jakes, D. Baty, and D. Duché. (2002). Translocation of a functional protein by a voltage-dependent ion channel. Proc. Natl. Acad. Sci. USA 99: 1286-1291.
Smajs, D., P. Matejková, and G.M. Weinstock. (2006). Recognition of pore-forming colicin Y by its cognate immunity protein. FEMS Microbiol. Lett. 258: 108-113.
Smith, K., L. Martin, A. Rinaldi, R. Rajendran, G. Ramage, and D. Walker. (2012). Activity of pyocin S2 against Pseudomonas aeruginosa biofilms. Antimicrob. Agents Chemother. 56: 1599-1601.
Sobko, A.A., S.I. Kovalchuk, E.A. Kotova, and Y.N. Antonenko. (2010). Induction of lipid flip-flop by colicin E1 - a hallmark of proteolipidic pore formation in liposome membranes. Biochemistry (Mosc) 75: 728-733.
Song, H.Y. and W.A. Cramer. (1991). Membrane topography of ColE1 gene products: the immunity protein. J. Bacteriol. 173: 2935-2943.
Stroud, R.M., K. Reiling, M. Wiener, and D. Freymann. (1998). Ion-channel-forming colicins. Curr. Opin. Struc. Biol. 8: 525-533.
Su, Z., D. Ho, A.R. Merrill, and J. Lipkowski. (2019). In Situ Electrochemical and PM-IRRAS Studies of Colicin E1 Ion Channels in the Floating Bilayer Lipid Membrane. Langmuir 35: 8452-8459.
Tory, M.C. and A.R. Merrill. (1999). Adventures in membrane protein topology. J. Biol. Chem. 274: 24539-24549.
Wertz, J.E. and M.A. Riley. (2004). Chimeric nature of two plasmids of Hafnia alvei encoding the bacteriocins alveicins A and B. J. Bacteriol. 186: 1598-1605.
White, D., A.A. Musse, J. Wang, E. London, and A.R. Merrill. (2006). Toward elucidating the membrane topology of helix two of the colicin E1 channel domain. J. Biol. Chem. 281: 32375-32384.
Wormald, M.R., A.R. Merrill, W.A. Cramer, and R.J. Williams. (1990). Solution NMR studies of colicin E1 C-terminal thermolytic peptide. Structural comparison with colicin A and the effects of pH changes. Eur. J. Biochem. 191: 155-161.
Zakharov, S.D. and W.A. Cramer. (2002). Insertion intermediates of pore-forming colicins in membrane two-dimensional space. Biochimie 84: 465-475.
Zakharov, S.D., T.I. Rokitskaya, V.L. Shapovalov, Y.N. Antonenko, and W.A. Cramer. (2002). Tuning the membrane surface potential for efficient toxin import. Proc. Natl. Acad. Sci. USA 99: 8654-8659.